Reaction class: C1b-C2b:*-*:C1b+C2b-C2b+C2b; C1b-C2b:*-*:C1b+C2c-C2b+C2c; C2b-C2b:*-*:C1b+C2c-C2b+C2c; C2c-C2c:*-*:C1a+C1b+C2b-C1a+C1b+C2b
KEGG reaction class RC03093 (atom-type changes at the reaction centre, the different atoms and the matched atoms)

Substrate-product pairs
15-cis-Phytoene / 15,9'-dicis-Phytofluene
9,15,9'-tricis-zeta-Carotene / 15,9'-dicis-Phytofluene

Reactions
15-cis-Phytoene + Plastoquinone <=> 15,9'-dicis-Phytofluene + Plastoquinol (R09653)
15,9'-dicis-Phytofluene + Plastoquinone <=> 9,15,9'-tricis-zeta-Carotene + Plastoquinol (R09654)

Pathways
Carotenoid biosynthesis (rn00906)
Metabolic pathways (rn01100)
Biosynthesis of secondary metabolites (rn01110)

Orthologs
15-cis-phytoene desaturase [EC:1.3.5.5] (K02293)
